BBS12
Organism: Homo sapiens
Identifier: Q6ZW61
Protein name: Chaperonin-containing T-complex member BBS12

Regulation collected from pathway and interaction resources:
Binding partners, no direction known: BBS7 [HINT, IntAct; PMID 20080638, 22500027, 33961781]; MKKS [HINT, IntAct; PMID 20080638, 22500027, 26900326, 33961781]

Intercellular roles and location: intracellular